Leukotriene B4 degradation in Homo sapiens (Human)

Class: [Isoform CYP4F3A]: Lipid metabolism

Member: Cytochrome P450 4F3, gene CYP4F3, UniProt Q08477, EC 1.14.14.1, 1.14.14.79, 1.14.14.94
  an alcohol + oxidized [NADPH--hemoprotein reductase] + H2O + H(+) => an organic molecule + reduced [NADPH--hemoprotein reductase] + O2 [RHEA:17149] PMID:11461919, PMID:16820285, PMID:8486631
  leukotriene B4 + reduced [NADPH--hemoprotein reductase] + O2 => 20-hydroxy-leukotriene B4 + oxidized [NADPH--hemoprotein reductase] + H2O + H(+) [RHEA:22176] PMID:11461919, PMID:15364545, PMID:8486631, PMID:9675028
  20-hydroxy-leukotriene B4 + reduced [NADPH--hemoprotein reductase] + O2 => 20-oxo-leukotriene B4 + oxidized [NADPH--hemoprotein reductase] + 2 H2O + H(+) [RHEA:48668] PMID:9675028
  20-oxo-leukotriene B4 + reduced [NADPH--hemoprotein reductase] + O2 => 20-carboxy-leukotriene B4 + oxidized [NADPH--hemoprotein reductase] + H2O + 2 H(+) [RHEA:48672] PMID:9675028
  (5Z,8Z,11Z)-eicosatrienoate + reduced [NADPH--hemoprotein reductase] + O2 => 20-hydroxy-(5Z,8Z,11Z)-eicosatrienoate + oxidized [NADPH--hemoprotein reductase] + H2O + H(+) [RHEA:50164] PMID:18577768
  (5Z,8Z,11Z,14Z)-eicosatetraenoate + reduced [NADPH--hemoprotein reductase] + O2 => 20-hydroxy-(5Z,8Z,11Z,14Z)-eicosatetraenoate + oxidized [NADPH--hemoprotein reductase] + H2O + H(+) [RHEA:39755] PMID:11461919, PMID:15364545, PMID:18577768
  (5Z,8Z,11Z,14Z,17Z)-eicosapentaenoate + reduced [NADPH--hemoprotein reductase] + O2 => 19-hydroxy-(5Z,8Z,11Z,14Z,17Z)-eicosapentaenoate + oxidized [NADPH--hemoprotein reductase] + H2O + H(+) [RHEA:39787] PMID:18577768
  (5Z,8Z,11Z,14Z,17Z)-eicosapentaenoate + reduced [NADPH--hemoprotein reductase] + O2 => 20-hydroxy-(5Z,8Z,11Z,14Z,17Z)-eicosapentaenoate + oxidized [NADPH--hemoprotein reductase] + H2O + H(+) [RHEA:39791] PMID:18577768
  (4Z,7Z,10Z,13Z,16Z,19Z)-docosahexaenoate + reduced [NADPH--hemoprotein reductase] + O2 => 21-hydroxy-(4Z,7Z,10Z,13Z,16Z,19Z)-docosahexaenoate + oxidized [NADPH--hemoprotein reductase] + H2O + H(+) [RHEA:50088] PMID:18577768
  (4Z,7Z,10Z,13Z,16Z,19Z)-docosahexaenoate + reduced [NADPH--hemoprotein reductase] + O2 => 22-hydroxy-(4Z,7Z,10Z,13Z,16Z,19Z)-docosahexaenoate + oxidized [NADPH--hemoprotein reductase] + H2O + H(+) [RHEA:40155] PMID:18577768
  8,9-epoxy-(5Z,11Z,14Z)-eicosatrienoate + reduced [NADPH--hemoprotein reductase] + O2 => 20-hydroxy-8,9-epoxy-(5Z,11Z,14Z)-eicosatrienoate + oxidized [NADPH--hemoprotein reductase] + H2O + H(+) [RHEA:53572] PMID:15145985
  11,12-epoxy-(5Z,8Z,14Z)-eicosatrienoate + reduced [NADPH--hemoprotein reductase] + O2 => 20-hydroxy-11,12-epoxy-(5Z,8Z,14Z)-eicosatrienoate + oxidized [NADPH--hemoprotein reductase] + H2O + H(+) [RHEA:53576] PMID:15145985
  14,15-epoxy-(5Z,8Z,11Z)-eicosatrienoate + reduced [NADPH--hemoprotein reductase] + O2 => 20-hydroxy-14,15-epoxy-(5Z,8Z,11Z)-eicosatrienoate + oxidized [NADPH--hemoprotein reductase] + H2O + H(+) [RHEA:53580] PMID:15145985
  12,13-epoxy-(9Z)-octadecenoate + reduced [NADPH--hemoprotein reductase] + O2 => 18-hydroxy-12,13-epoxy-(9Z)-octadecenoate + oxidized [NADPH--hemoprotein reductase] + H2O + H(+) [RHEA:53568] PMID:15145985
  9,10-epoxy-(12Z)-octadecenoate + reduced [NADPH--hemoprotein reductase] + O2 => 18-hydroxy-9,10-epoxy-(12Z)-octadecenoate + oxidized [NADPH--hemoprotein reductase] + H2O + H(+) [RHEA:53564] PMID:15145985
  9,10-epoxyoctadecanoate + reduced [NADPH--hemoprotein reductase] + O2 => 18-hydroxy-9,10-epoxy-octadecanoate + oxidized [NADPH--hemoprotein reductase] + H2O + H(+) [RHEA:53560] PMID:15145985
  (12R)-hydroxy-(9Z)-octadecenoate + reduced [NADPH--hemoprotein reductase] + O2 => (12R),18-dihydroxy-(9Z)-octadecenoate + oxidized [NADPH--hemoprotein reductase] + H2O + H(+) [RHEA:49384] PMID:9675028
  12-hydroxyoctadecanoate + reduced [NADPH--hemoprotein reductase] + O2 => 12,18-dihydroxyoctadecanoate + oxidized [NADPH--hemoprotein reductase] + H2O + H(+) [RHEA:49376] PMID:9675028
  5-hydroxy-(6E,8Z,11Z,14Z)-eicosatetraenoate + reduced [NADPH--hemoprotein reductase] + O2 => 5,20-dihydroxy-(6E,8Z,11Z,14Z)-eicosatetraenoate + oxidized [NADPH--hemoprotein reductase] + H2O + H(+) [RHEA:48656] PMID:15364545, PMID:9675028
  8-hydroxy-(5Z,9E,11Z,14Z)-eicosatetraenoate + reduced [NADPH--hemoprotein reductase] + O2 => 8,20-dihydroxy-(5Z,9E,11Z,14Z)-eicosatetraenoate + oxidized [NADPH--hemoprotein reductase] + H2O + H(+) [RHEA:48660] PMID:15364545, PMID:9675028
  12-hydroxy-(5Z,8Z,10E,14Z)-eicosatetraenoate + reduced [NADPH--hemoprotein reductase] + O2 => 12,20-dihydroxy-(5Z,8Z,10E,14Z)-eicosatetraenoate + oxidized [NADPH--hemoprotein reductase] + H2O + H(+) [RHEA:48664] PMID:15364545, PMID:9675028
  5-hydroxy-(6E,8Z,11Z,14Z,17Z)-eicosapentaenoate + reduced [NADPH--hemoprotein reductase] + O2 => 5,20-dihydroxy-(6E,8Z,11Z,14Z,17Z)-eicosapentaenoate + oxidized [NADPH--hemoprotein reductase] + H2O + H(+) [RHEA:49380] PMID:9675028
  lipoxin A4 + reduced [NADPH--hemoprotein reductase] + O2 => 20-hydroxy-lipoxin A4 + oxidized [NADPH--hemoprotein reductase] + H2O + H(+) [RHEA:48648] PMID:15364545
  lipoxin B4 + reduced [NADPH--hemoprotein reductase] + O2 => 20-hydroxy-lipoxin B4 + oxidized [NADPH--hemoprotein reductase] + H2O + H(+) [RHEA:48652] PMID:15364545, PMID:9675028
  22-hydroxydocosanoate + reduced [NADPH--hemoprotein reductase] + O2 => 22-oxodocosanoate + oxidized [NADPH--hemoprotein reductase] + 2 H2O + H(+) [RHEA:39055] PMID:18182499
  22-oxodocosanoate + reduced [NADPH--hemoprotein reductase] + O2 => docosanedioate + oxidized [NADPH--hemoprotein reductase] + H2O + 2 H(+) [RHEA:39043] PMID:18182499
  (5Z,8Z,11Z)-eicosatrienoate + reduced [NADPH--hemoprotein reductase] + O2 => 20-hydroxy-(5Z,8Z,11Z)-eicosatrienoate + oxidized [NADPH--hemoprotein reductase] + H2O + H(+) [RHEA:50164] PMID:18577768
  (5Z,8Z,11Z,14Z)-eicosatetraenoate + reduced [NADPH--hemoprotein reductase] + O2 => 20-hydroxy-(5Z,8Z,11Z,14Z)-eicosatetraenoate + oxidized [NADPH--hemoprotein reductase] + H2O + H(+) [RHEA:39755] PMID:11461919, PMID:16820285, PMID:18577768
  (5Z,8Z,11Z,14Z,17Z)-eicosapentaenoate + reduced [NADPH--hemoprotein reductase] + O2 => 19-hydroxy-(5Z,8Z,11Z,14Z,17Z)-eicosapentaenoate + oxidized [NADPH--hemoprotein reductase] + H2O + H(+) [RHEA:39787] PMID:18577768
  (5Z,8Z,11Z,14Z,17Z)-eicosapentaenoate + reduced [NADPH--hemoprotein reductase] + O2 => 20-hydroxy-(5Z,8Z,11Z,14Z,17Z)-eicosapentaenoate + oxidized [NADPH--hemoprotein reductase] + H2O + H(+) [RHEA:39791] PMID:16820285, PMID:18577768
  (4Z,7Z,10Z,13Z,16Z,19Z)-docosahexaenoate + reduced [NADPH--hemoprotein reductase] + O2 => 21-hydroxy-(4Z,7Z,10Z,13Z,16Z,19Z)-docosahexaenoate + oxidized [NADPH--hemoprotein reductase] + H2O + H(+) [RHEA:50088] PMID:18577768
  (4Z,7Z,10Z,13Z,16Z,19Z)-docosahexaenoate + reduced [NADPH--hemoprotein reductase] + O2 => 22-hydroxy-(4Z,7Z,10Z,13Z,16Z,19Z)-docosahexaenoate + oxidized [NADPH--hemoprotein reductase] + H2O + H(+) [RHEA:40155] PMID:16820285, PMID:18577768
  8,9-epoxy-(5Z,11Z,14Z)-eicosatrienoate + reduced [NADPH--hemoprotein reductase] + O2 => 20-hydroxy-8,9-epoxy-(5Z,11Z,14Z)-eicosatrienoate + oxidized [NADPH--hemoprotein reductase] + H2O + H(+) [RHEA:53572] PMID:15145985
  14,15-epoxy-(5Z,8Z,11Z)-eicosatrienoate + reduced [NADPH--hemoprotein reductase] + O2 => 20-hydroxy-14,15-epoxy-(5Z,8Z,11Z)-eicosatrienoate + oxidized [NADPH--hemoprotein reductase] + H2O + H(+) [RHEA:53580] PMID:15145985
  12,13-epoxy-(9Z)-octadecenoate + reduced [NADPH--hemoprotein reductase] + O2 => 18-hydroxy-12,13-epoxy-(9Z)-octadecenoate + oxidized [NADPH--hemoprotein reductase] + H2O + H(+) [RHEA:53568] PMID:15145985
  9,10-epoxy-(12Z)-octadecenoate + reduced [NADPH--hemoprotein reductase] + O2 => 18-hydroxy-9,10-epoxy-(12Z)-octadecenoate + oxidized [NADPH--hemoprotein reductase] + H2O + H(+) [RHEA:53564] PMID:15145985
  9,10-epoxyoctadecanoate + reduced [NADPH--hemoprotein reductase] + O2 => 18-hydroxy-9,10-epoxy-octadecanoate + oxidized [NADPH--hemoprotein reductase] + H2O + H(+) [RHEA:53560] PMID:15145985
  docosanoate + reduced [NADPH--hemoprotein reductase] + O2 => 22-hydroxydocosanoate + oxidized [NADPH--hemoprotein reductase] + H2O + H(+) [RHEA:40079] PMID:16547005
  22-hydroxydocosanoate + reduced [NADPH--hemoprotein reductase] + O2 => 22-oxodocosanoate + oxidized [NADPH--hemoprotein reductase] + 2 H2O + H(+) [RHEA:39055] PMID:18182499
  22-oxodocosanoate + reduced [NADPH--hemoprotein reductase] + O2 => docosanedioate + oxidized [NADPH--hemoprotein reductase] + H2O + 2 H(+) [RHEA:39043] PMID:18182499
  tetracosanoate + reduced [NADPH--hemoprotein reductase] + O2 => 24-hydroxytetracosanoate + oxidized [NADPH--hemoprotein reductase] + H2O + H(+) [RHEA:39719] PMID:16547005
  hexacosanoate + reduced [NADPH--hemoprotein reductase] + O2 => 26-hydroxyhexacosanoate + oxidized [NADPH--hemoprotein reductase] + H2O + H(+) [RHEA:40083] PMID:16547005
  26-hydroxyhexacosanoate + reduced [NADPH--hemoprotein reductase] + O2 => 26-oxohexacosanoate + oxidized [NADPH--hemoprotein reductase] + 2 H2O + H(+) [RHEA:39059] PMID:16547005, PMID:18182499
  26-oxohexacosanoate + reduced [NADPH--hemoprotein reductase] + O2 => hexacosanedioate + oxidized [NADPH--hemoprotein reductase] + H2O + 2 H(+) [RHEA:39047] PMID:16547005, PMID:18182499
  3-hydroxyoctadecanoate + reduced [NADPH--hemoprotein reductase] + O2 => 3,18-dihydroxyoctadecanoate + oxidized [NADPH--hemoprotein reductase] + H2O + H(+) [RHEA:39735] PMID:18065749
  3-hydroxyhexadecanoate + reduced [NADPH--hemoprotein reductase] + O2 => 3,16-dihydroxyhexadecanoate + oxidized [NADPH--hemoprotein reductase] + H2O + H(+) [RHEA:39731] PMID:18065749
  Cofactors: heme
  Regulation: Inhibited by carbon monoxide (CO).
  Location: Endoplasmic reticulum membrane; Single-pass membrane protein. Microsome membrane; Single-pass membrane protein
  Evidence for the pathway: experimental (PMID:9675028)
